SRRM2: pathway-derived functional interactions
Reactome functional interaction network. Organism: Homo sapiens.

SRRM2 acts on [catalysis, same complex, shared input] ACIN1, AQR, BCAS2, BUD13, BUD31, C9ORF78, CACTIN, CASC3, CCAR1, CCDC12, CDC40, CDC5L, CHERP, CRNKL1, CTNNBL1, CWC15, CWC22, CWC25, CWC27, DDX41, DDX42, DDX46, DHX16, DHX35, DHX38, DHX8, DNAJC8, EIF4A3, FAM32A, FAM50A, GPATCH1, GPKOW, HSPA8, ISY1, LENG1, MAGOH, MAGOHB, MFAP1, NKAP, NSRP1, PHF5A, PLRG1, PNN, PPIE, PPIG, PPIL1, PPIL2, PPIL3, PPIL4, PPP1R8, PPWD1, PRCC, PRKRIP1, PRPF18, PRPF19, PRPF38A, PUF60, RBM17, RBM22, RBM5, RBM8A, RBMX2, RNF113A, RNPS1, SAP18, SDE2, SF3A1, SF3A2, SF3A3, SF3B1, SF3B2, SF3B3, SF3B4, SF3B5, SF3B6, SLU7, SMNDC1, SNIP1, SNRPA1, SNRPB2, SNRPN, SNW1, STEEP1, SYF2, TCERG1, U2SURP, UBL5, UPF3B, WBP4, WDR70, XAB2, YJU2, ZMAT2, ZNF830.
SRRM2 acts on [catalysis, shared input] CWF19L2, GCFC2, TFIP11.
SRRM2 acts on and is acted on by [catalysis, same complex, shared input] DHX15, PQBP1, SNRPB, SNRPD1, SNRPD2, SNRPD3, SNRPE, SNRPF, SNRPG, WBP11.
SRRM2 is functionally linked, without direction, to [same complex, shared input] ALYREF, DDX23, DDX39B, DDX5, DHX9, EFTUD2, FUS, GTF2F1, GTF2F2, HNRNPA1, HNRNPA2B1, HNRNPA3, HNRNPC, HNRNPD, HNRNPF, HNRNPH1, HNRNPH2, HNRNPK, HNRNPL, HNRNPM, HNRNPR, HNRNPU, HTATSF1, IK, LSM2, LSM3, LSM4, LSM5, LSM6, LSM7, LSM8, LUC7L3, MTREX, NCBP1, NCBP2, PCBP1, PCBP2, POLR2A, POLR2B, POLR2C, POLR2D, POLR2E, POLR2F, POLR2G, POLR2H, POLR2I, POLR2J, POLR2K, POLR2L, PPIH, PRP4K, PRPF3, PRPF31, PRPF4, PRPF40A, PRPF6, PRPF8, PTBP1, RBM10, RBM25, RBM39, RBM42, RBM7, RBMX, SART1, SF1, SMU1, SNRNP200, SNRNP27, SNRNP40, SNRNP70, SNRPA, SNRPC, SNU13, SRRM1, SRRT, SRSF1, SRSF10, SRSF11, SRSF12, SRSF2, SRSF3, SRSF4, SRSF5, SRSF6, SRSF7, SRSF8, SRSF9, SUGP1, TRA2B, TXNL4A, U2AF1, U2AF1L4, U2AF2, USP39, YBX1.
SRRM2 is functionally linked, without direction, to [same complex] CD2BP2, CLP1, CPSF1, CPSF2, CPSF3, CPSF4, CPSF6, CPSF7, CSTF1, CSTF2, CSTF2T, CSTF3, ELAVL1, ELAVL2, FIP1L1, HNRNPA0, HNRNPUL1, NUDT21, PABPN1, PAPOLA, PCF11, SYMPK, WDR33.